EC 2.7.1.11: 6-phosphofructokinase (BRENDA) (part 12 of 15)
Reaction: ATP + D-fructose 6-phosphate = ADP + D-fructose 1,6-bisphosphate

Molecular weight:
- 100000 Da (2 * 100000, gel filtration); Mus musculus [Nakamura 2010]
- 102000 Da (x * 119000 + x * 102000, encoded by KLPFK1 and KLPFK2 genes, SDS-PAGE); Kluyveromyces lactis [Bar 1997]
- 103306 Da (8 * 103306, MALDI-TOF mass spectrometry); Schizosaccharomyces pombe [Reuter 2000]
- 108000 Da (x * 98000 + x * 108000, SDS-PAGE); Saccharomyces cerevisiae [Welch 1981]
- 110000 Da (gel filtration); Amycolatopsis methanolica [Alves 2001]
- 112000 Da (alpha2beta4alpha2 or beta2alpha4beta2, 4 * 118000 + 4 * 112000, SDS-PAGE); Saccharomyces cerevisiae [Hofmann 1982]
- 113000 Da (x * 113000 + x * 98000 + x * 34000, 34000 Da non-covalently complexed protein component seems to be necessary for activity, SDS-PAGE); Komagataella pastoris [Kirchberger 2002]
- 115000 Da (gel filtration); Aeropyrum pernix [Hansen 2001]
- 118000 Da (alpha2beta4alpha2 or beta2alpha4beta2, 4 * 118000 + 4 * 112000, SDS-PAGE); Saccharomyces cerevisiae [Hofmann 1982]
- 119000 Da (x * 119000 + x * 102000, encoded by KLPFK1 and KLPFK2 genes, SDS-PAGE); Kluyveromyces lactis [Bar 1997]
- 135000 Da; Bacillus sp. (in: Bacteria) [Marschke 1982]
- 135000 Da (gel filtration); Sporolactobacillus inulinus [Zheng 2017]
- 135000 Da (sucrose density gradient centrifugation); Bacillus licheniformis [Marschke 1982]
- 140000 Da (gel filtration); Desulfurococcus amylolyticus, Thermotoga maritima [Hansen 2000, Hansen 2002]
- 141000-142000 Da; Escherichia coli [Bloxham 1973, Kemerer 1975]
- 144000 Da; Clostridium pasteurianum [Bloxham 1973]
- 144000 Da (high speed sedimentation equilibrium analysis); Clostridium pasteurianum [Uyeda 1975]
- 144500 Da (gel filtration); Lactococcus lactis [Fordyce 1982]
- 160000 Da (PFK II, gel filtration); Musa acuminata [Turner 2003]
- 175000 Da (plastid PFK, gel filtration); Ricinus communis [Garland 1980]
- 180000 Da; Cucumis sativus [Cawood 1988a]
- 180000 Da (major form, gel filtration at pH 7.5 or 8.0); Solanum lycopersicum [Isaac 1982]
- 182000 Da; Triticum aestivum [Mahajan 1992]
- 194000 Da (gel filtration); Haloferax volcanii [Pickl 2014]
- 196000 Da (isoform I, gel filtration); Solanum tuberosum [Kruger 1988]
- 200000 Da (gel filtration); Spinacia oleracea, Mus musculus [Winkler 2007, Nakamura 2010]
- 200000 Da (recombinant PFK, gel filtration); Thermotoga maritima [Ding 2001]
- 201000 Da (isoform II, gel filtration); Solanum tuberosum [Kruger 1988]
- 203000 Da (isoform III, gel filtration); Solanum tuberosum [Kruger 1988]
- 210000 Da (PFK I, gel filtration); Musa acuminata [Turner 2003]
- 210000 Da (gel filtration); Trypanosoma brucei [Nwagwu 1985]
- 220000 Da (glycerol density gradient centrifugation); Trypanosoma brucei [Cronin 1985]
- 220000 Da (leukoplast PFK, gel filtration); Ricinus communis [Knowles 1990]
- 280000 Da (gel filtration, smallest catalytically active form, tends to aggregate to different active forms); Monoraphidium minutum [Botha 1990]
- 282000 Da (30 h sucrose density gradient centrifugation); Dunaliella marina [Kombrink 1982]
- 29000 Da (gel filtration); Aeropyrum pernix [Ronimus 2001]
- 300000 Da (gel filtration); Mus musculus [Bloxham 1973, Ui 1982]
- 300000 Da (solubilized enzyme, gel filtration); Tetrahymena pyriformis [Royt 1981]
- 320000 Da; Jaculus orientalis [El Hachimi 1992]
- 33000 Da (alpha4, 4 * 33000, SDS-PAGE); Desulfurococcus amylolyticus [Hansen 2000]
- 330000 Da; Lymantria dispar [Valaitis 1992]
- 33392 Da (alpha4, x * 33392, deduced from nucleotide sequence); Aeropyrum pernix [Hansen 2001]
- 335000 Da; Gadus morhua [Leaver 1981]
- 34000 Da (SDS-PAGE); Sporolactobacillus inulinus [Zheng 2017]
- 34000 Da (alpha4, 4 * 34000, SDS-PAGE); Thermotoga maritima [Hansen 2002]
- 34000 Da (x * 113000 + x * 98000 + x * 34000, 34000 Da non-covalently complexed protein component seems to be necessary for activity, SDS-PAGE); Komagataella pastoris [Kirchberger 2002]
- 340000 Da; Crassostrea virginica [Storey 1982]
- 340000 Da (gel filtration); Cyprinus carpio, Oncorhynchus mykiss, Anguilla anguilla [Nagashima 1989]
- 34380 Da (calculated from sequence); Sporolactobacillus inulinus [Zheng 2017]
- 34447 Da (alpha4, 4 * 34447, deduced from nucleotide sequence); Thermotoga maritima [Ding 2001]
- 35000 Da (4 * 35000, high speed sedimentation equilibrium centrifugation or PAGE in the presence of 8 M urea or 7 M guanidine); Clostridium pasteurianum [Uyeda 1975]
- 35000 Da (4 * 35000, isoenzyme PFK1, tetrahedral arranged subunits, SDS-PAGE); Escherichia coli [Bloxham 1973, Kotlarz 1982]
- 35000 Da (6 * 35000, SDS-PAGE); Haloferax volcanii [Pickl 2014]
- 35000 Da (gel filtration at pH 8); Solanum lycopersicum [Isaac 1982]
- 3500000 Da (above, sedimentation velocity studies, concentration dependent molecular weight); Sus scrofa [Massey 1975]
- 360000 Da; Ascaris suum [Starling 1982]
- 360000 Da (gel filtration at high ionic strength, in 50 mM Tris-phosphate buffer plus 5 mM dithiothreitol, the enzyme aggregates to higher molecular weight form of 520000 Da); Oryctolagus cuniculus [Starling 1982]
- 360000 Da (glycerol density gradient centrifugation); Bombus atratus [Leite 1988]
- 36500 Da (x * 36500, sedimentation equilibrium centrifugation in 6 M guanidine); Escherichia coli [Bloxham 1973]
- 37000 Da (2 * 37000, isoenzyme PFK2, SDS-PAGE); Escherichia coli [Kotlarz 1982]
- 37000 Da (4 * 37000, isoenzyme PFK2, SDS-PAGE in the presence of 1 mM ATP, 5 mM Mg2+); Escherichia coli [Kotlarz 1982]
- 38000 Da; Haloferax volcanii [Pickl 2014]
- 380000 Da; Rattus norvegicus [Bloxham 1973]
- 380000 Da (gel filtration); Rattus norvegicus [Khoja 1983]
- 380000 Da (skeletal muscle); Oryctolagus cuniculus [Bloxham 1973]
- 39000 Da (x * 53300 + x * 41500 + x * 39000, cytosolic isozyme); Cucumis sativus [Cawood 1988a]
- 398000 Da; Oryctolagus cuniculus [Starling 1982]
- 398000 Da (gel filtration at high ionic strength, in 50 mM Tris-phosphate buffer plus 5 mM dithiothreitol, the enzyme aggregates to higher molecular weight forms of 520000 Da and 660000 Da); Ascaris suum [Starling 1982]
- 400000 Da; Ascaris suum [Harris 1982]
- 400000 Da (gel filtration); Bos taurus [Fukushima 1992]
- 40400 Da (x * 47200 + x * 42400 + x * 40400, plastid isozyme); Cucumis sativus [Cawood 1988a]
- 413000 Da (native PAGE); Rattus norvegicus [Khoja 1983]
- 41500 Da (x * 53300 + x * 41500 + x * 39000, cytosolic isozyme); Cucumis sativus [Cawood 1988a]
- 42400 Da (x * 47200 + x * 42400 + x * 40400, plastid isozyme); Cucumis sativus [Cawood 1988a]
- 434000 Da (15 h sucrose density gradient centrifugation); Dunaliella marina [Kombrink 1982]
- 46300 Da (x * 46300 + x * 49500 + x * 50000 + x * 53000, 4 enzyme forms of different subunit composition, SDS-PAGE with 4 M urea); Solanum tuberosum [Kruger 1988]
- 47200 Da (x * 47200 + x * 42400 + x * 40400, plastid isozyme); Cucumis sativus [Cawood 1988a]
- 478000 Da (gel filtration); Oncorhynchus mykiss [Su 1992]
- 48500 Da (x * 48500, deduced from nucleotide sequence); Amycolatopsis methanolica [Alves 2001]
- 49000 Da (4 * 49000, SDS-PAGE); Trypanosoma brucei [Cronin 1985]
- 49200 Da (x * 49200, calculated from sequence); Arabidopsis thaliana [Mustroph 2007]
- 49500 Da (x * 46300 + x * 49500 + x * 50000 + x * 53000, 4 enzyme forms of different subunit composition, SDS-PAGE with 4 M urea); Solanum tuberosum [Kruger 1988]
- 50000 Da (2 * 50000, SDS-PAGE); Amycolatopsis methanolica [Alves 2001]
- 50000 Da (4 * 50000, SDS-PAGE); Trypanosoma brucei [Nwagwu 1985]
- 50000 Da (x * 46300 + x * 49500 + x * 50000 + x * 53000, 4 enzyme forms of different subunit composition, SDS-PAGE with 4 M urea); Solanum tuberosum [Kruger 1988]
- 500000 Da (erythrocyte, sucrose density gradient centrifugation); Oryctolagus cuniculus [Bloxham 1973]
- 50800 Da (x * 50800, calculated from sequence); Arabidopsis thaliana [Mustroph 2007]
- 510000 Da (native enzyme, gel filtration); Sparus aurata [Mediavilla 2008]
- 52000 Da (4 * 52000, SDS-PAGE); Spinacia oleracea [Winkler 2007]
- 52000 Da (SDS-PAGE); Thermococcus kodakarensis [Shakir 2020]
- 52000 Da (x * 52000, calculated from sequence); Arabidopsis thaliana [Mustroph 2007]
- 53000 Da (x * 46300 + x * 49500 + x * 50000 + x * 53000, 4 enzyme forms of different subunit composition, SDS-PAGE with 4 M urea); Solanum tuberosum [Kruger 1988]
- 53300 Da (x * 53300 + x * 41500 + x * 39000, cytosolic isozyme); Cucumis sativus [Cawood 1988a]
- 53500 Da (x * 53500, calculated from sequence); Arabidopsis thaliana [Mustroph 2007]
- 53600 Da (x * 53600, calculated from sequence); Arabidopsis thaliana [Mustroph 2007]
- 55585 Da (4 * 55585, recombinant PFK, MALDI-TOF mass spectrometry); Trypanosoma brucei [Keillor 2003]
- 57000 Da (4 * 57000, leukoplast PFK, SDS-PAGE); Ricinus communis [Knowles 1990]
- 58500 Da (x * 58500, calculated from sequence); Arabidopsis thaliana [Mustroph 2007]
- 58600 Da (x * 58600, calculated from sequence); Arabidopsis thaliana [Mustroph 2007]
- 6000000 Da (gel filtration, largest catalytically active form, tends to aggregate to different active forms); Monoraphidium minutum [Botha 1990]
- 63000 Da (gel filtration); Clostridium pasteurianum [Gottschalk 1982]
- 644000 Da (5 h sucrose density gradient centrifugation); Dunaliella marina [Kombrink 1982]
- 662000 Da (gel filtration); Sparus aurata [Mediavilla 2007]
- 67000 Da (6 * 67000, muscle enzyme, sedimentation equilibrium ultracentrifugation or gel filtration in 6.5 M guanidine); Oryctolagus cuniculus [Bloxham 1973]
- 70000 Da (4 * 70000, SDS-PAGE, smallest catalytically active form); Monoraphidium minutum [Botha 1990]
- 74250 Da (x * 74250, L-type PFK); Homo sapiens [Durante 1995]
- 76000 Da (x * 76000, SDS-PAGE); Homo sapiens [Layzer 1975]
- 76500 Da (6 * 76500, SDS-PAGE); Oncorhynchus mykiss [Su 1992]
- 78000 Da (SDS-PAGE); Canis lupus familiaris [Kanai 2019c]
- 78700 Da (x * 78700, L-type PFK, immunoblot); Mus musculus [Sanchez-Martinez 1997]
- 790000 Da (sedimentation equilibrium); Schizosaccharomyces pombe [Reuter 2000]
- 79500 Da (x * 79500, M-type PFK); Homo sapiens [Durante 1995]
- 80000 Da (4 * 80000); Jaculus orientalis [El Hachimi 1992]
- 800000 Da (isoform IV, gel filtration); Solanum tuberosum [Kruger 1988]
- 81000 Da (8 * 81000, SDS-PAGE); Sparus aurata [Mediavilla 2007]
- 82000 Da (4 * 82000, SDS-PAGE); Lymantria dispar [Valaitis 1992]
- 835000 Da (sedimentation equilibrium analysis); Saccharomyces cerevisiae [Hofmann 1982]
- 84500 Da (4 * 84500, SDS-PAGE); Rattus norvegicus [Khoja 1983]
- 845000 Da (sedimentation equilibrium analysis); Kluyveromyces lactis [Bar 1997]
- 85000 Da (SDS-PAGE); Canis lupus familiaris [Kanai 2019c]
- 85000 Da (native enzyme, gel filtration); Aspergillus niger [Capuder 2009]
- 86000 Da (1 * 92000 + 1 * 88000 + 2 * 86000, SDS-PAGE and densitometric analysis); Bos taurus [Fukushima 1992]
- 86000 Da (6 * 86000, apparent molecular weight estimated from SDS-PAGE); Sparus aurata [Mediavilla 2008]
- 86000 Da (SDS-PAGE); Canis lupus familiaris [Kanai 2019c]
- 86200 Da (x * 86200, M-type PFK, immunoblot); Mus musculus [Sanchez-Martinez 1997]
- 87500 Da (x * 87500, c-type PFK, immunoblot); Mus musculus [Sanchez-Martinez 1997]
- 88000 Da (1 * 92000 + 1 * 88000 + 2 * 86000, SDS-PAGE and densitometric analysis); Bos taurus [Fukushima 1992]
- 90000 Da (4 * 90000, SDS-PAGE); Camelus dromedarius [Khoja 1987]
- 90000 Da (gel filtration); Klebsiella aerogenes [Sapico 1969]
- 92000 Da (1 * 92000 + 1 * 88000 + 2 * 86000, SDS-PAGE and densitometric analysis); Bos taurus [Fukushima 1992]
- 92400 Da (x * 92400, deduced from nucleotide sequence); Dictyostelium discoideum [Jagannatha Rao 1999]
- 975000 Da (sedimentation equilibrium analysis); Komagataella pastoris [Kirchberger 2002]
- 98000 Da (x * 113000 + x * 98000 + x * 34000, 34000 Da non-covalently complexed protein component seems to be necessary for activity, SDS-PAGE); Komagataella pastoris [Kirchberger 2002]
- 98000 Da (x * 98000 + x * 108000, SDS-PAGE); Saccharomyces cerevisiae [Welch 1981]

pH optimum:
- pH-dependence is influenced by Mg2+ and/or phosphate; Spinacia oleracea [Hausler 1989a]
- pH-dependence of kinetic properties; Saccharomyces cerevisiae, Escherichia coli [Hofmann 1982, Zheng 1992]
- pH-optimum depends on nucleoside triphosphate substrate; Saccharomyces cerevisiae [Bloxham 1973]
- 5; Desulfurococcus amylolyticus [Hansen 2000]
- 5.5-6.5; Aeropyrum pernix [Ronimus 2001]
- 6; Methanococcus maripaludis [Yu 1994]
- 6.2 (R72H mutant PFK, strong decrease in activiy above); Escherichia coli [Zheng 1995]
- 6.5 (isoenzyme PFK2, pH-optima at pH 6.5 and pH 8.5); Escherichia coli [Kotlarz 1982]
- 6.7; Aeropyrum pernix [Hansen 2001]
- 6.7 (forward direction, at 75°C, 50% of maximal activity at pH 5.7, 80% at pH 7.7); Thermotoga maritima [Hansen 2002]
- 6.7-8.3 (cytosolic isozyme); Ricinus communis [Garland 1980]
- 6.7-8.3 (endosperm); Ricinus communis [Knowles 1990]
- 7; Dunaliella marina, Streptococcus thermophilus [Kombrink 1982, Simon 1981]
- 7 (native enzyme); Fasciola hepatica [Kamemoto 1987]
- 7 (optimum depends on the ATP and fructose 6-phosphate concentration); Saccharomyces cerevisiae [Hofmann 1982]
- 7-8.2; Clostridium pasteurianum [Uyeda 1975]
- 7.1 (ATP-independent, K+ or SO42- slightly shift to alkaline); Mus musculus [Ui 1982]
- 7.2 (80% of maximal activity at pH 6.6); Schizosaccharomyces pombe [Reuter 2000]
- 7.2-7.8; Lactococcus lactis [Fordyce 1982]
- 7.2-8 (fructose 6-phosphate phosphorylation); Thermotoga maritima [Ding 2001]
- 7.3; Monoraphidium minutum [Botha 1990]
- 7.3 (PFK II); Musa acuminata [Turner 2003]
- 7.3-8.7 (solubilized enzyme); Tetrahymena pyriformis [Royt 1981]
- 7.4; Thermococcus kodakarensis [Shakir 2020]
- 7.4 (assay at); Homo sapiens [Webb 2017]
- 7.5 (assay at); Staphylococcus aureus [Tian 2018]
- 7.5-8.5 (membrane-bound enzyme); Tetrahymena pyriformis [Royt 1981]
- 7.6; Fasciola hepatica [Bloxham 1973]
- 7.6 (ITP, optima at pH 7.6 and pH 8.2); Saccharomyces cerevisiae [Bloxham 1973]
- 7.6 (phosphorylated enzyme); Fasciola hepatica [Kamemoto 1987]
- 7.6-8; Aspergillus niger [Habison 1983]
- 7.6-8 (plastid isoenzyme); Ricinus communis [Garland 1980]
- 7.7; Auxenochlorella pyrenoidosa [Kelly 1985]
- 7.8 (optimum is shifted to approx. pH 7.5 in the presence of polyethylene glycol); Oncorhynchus mykiss [Su 1995b]
- 7.8 (with ATP); Saccharomyces cerevisiae [Bloxham 1973]
- 7.8-9.2; Clostridium pasteurianum [Gottschalk 1982]
- 7.9; Triticum aestivum, Crassostrea virginica [Mahajan 1992, Storey 1982]
- 8; Klebsiella aerogenes [Sapico 1969]
- 8 (PFK I); Musa acuminata [Turner 2003]
- 8 (above pH 8, PFK lost all its regulatory properties and showed maximum activity); Sus scrofa [Kamp 2007]
- 8 (above pH 8, the enzyme loses all its regulatory properties and shows maximal activity); Sus scrofa [Kamp 2007]
- 8 (assay at); Geobacillus stearothermophilus [Whitaker 2016]
- 8 (plastid isoenzyme); Ricinus communis [Knowles 1990]
- 8 (small intestine PFK, 85-90% of maximal activity at pH 7.0); Rattus norvegicus [Khoja 1983]
- 8-8.25; Sparus aurata [Mediavilla 2007]
- 8-8.3; Solanum lycopersicum [Isaac 1982]
- 8-8.5 (AMP, fructose 2,6-bisphosphate, and phosphate lower the pH optimum to approx. pH 7.6, 7.8 and 7.6, respectively); Oncorhynchus mykiss [Su 1992]
- 8.2; Canis lupus familiaris [Kanai 2019a]
- 8.2 (ITP, optima at pH 7.6 and pH 8.2); Saccharomyces cerevisiae [Bloxham 1973]
- 8.2 (assay at); Canis lupus familiaris [Kanai 2019c]
- 8.2-8.7; Bacillus licheniformis [Marschke 1982]
- 8.4; Rattus norvegicus [Ozawa 1985]
- 8.5; Oceanimonas doudoroffii, Sporolactobacillus inulinus [Baumann 1975, Zheng 2017]
- 8.5 (isoenzyme PFK2, pH-optima at pH 6.5 and pH 8.5); Escherichia coli [Kotlarz 1982]
- 8.5-9 (cytosolic isoenzyme from leaf); Ricinus communis [Knowles 1990]
- 9-10.5; Escherichia coli [Zheng 1995]

pH range:
- 4.5-6 (30% of maximal activity at pH 4.5, 80% at pH 6.0); Desulfurococcus amylolyticus [Hansen 2000]
- 5-10.5 (approx. 10% of maximal activity at pH 5.5, approx. 50% at pH 7.0); Escherichia coli [Zheng 1995]
- 5-8.5 (60% of maximal activity at pH 5.0 and pH 8.5); Aeropyrum pernix [Hansen 2001]
- 5.5-6.5 (about 50% of maximal activity at pH 5.5, about 25% of maximal activity at pH 6.5); Methanococcus maripaludis [Yu 1994]
- 5.5-7.5 (the pH optimum for activity of the enzyme is analysed only between the pH values of 5.5 to 7.5 due to concerns about instability of the ATP at more acid pH values and is found to be maximal between 5.5 and 6.5, but possesses 69% of maximal activity at pH 7.5); Aeropyrum pernix [Ronimus 2001]
- 5.5-8.5 (approx. 60% of maximal activity at pH 5.5, approx. 75% of maximal activity at pH 8.5); Streptococcus thermophilus [Simon 1981]
- 6-8 (pH 6.0: about 80% of maximal activity, pH 8.0: about 45% of maximal activity); Thermococcus kodakarensis [Shakir 2020]
- 6-8.5 (approx. half-maximal activity at pH 6 and pH 8.5); Dunaliella marina [Kombrink 1982]
- 6.3-8.7 (PFK II, approx. 30% of maximal activity at pH 6.5, approx. 10% of maximal activity at pH 8.6); Musa acuminata [Turner 2003]
- 6.5-8.5 (approx. half-maximal activity at pH 6.5 and pH 8.2); Monoraphidium minutum [Botha 1990]
- 6.5-9 (PFK I, approx. 10% of maximal activity at pH 6.5, approx. 60% of maximal activity at pH 9.0); Musa acuminata [Turner 2003]
- 6.8-9 (approx. half-maximal activity at pH 6.8 and 9, plastid isoenzyme); Ricinus communis [Garland 1980]
- 7-8 (approx. 60% of maximal activity at pH 7, approx 95% of maximal activity at pH 8); Oceanimonas doudoroffii [Baumann 1975]
- 7-8.5 (less than 5% of maximal activity at pH 7.0, approx. 50% of maximal activity at pH 7.5, pH curve is shifted to the left in the presence of 10% polyethylene glycol); Oncorhynchus mykiss [Su 1995b]
- 7-9 (approx. 80% of maximal activity at pH 7 and pH 9, approx. half-maximal activity at pH 6.7); Klebsiella aerogenes [Sapico 1969]
- 7-9.3 (approx. half-maximal activity at pH 7.0, approx. 70% or 80% of maximal activity at pH 9.3, membrane-bound or solubilized enzyme, respectively); Tetrahymena pyriformis [Royt 1981]
- 7.4-8.5 (approx. half-maximal activity at pH 7.4, maximal activity at pH 8.5, activators shift the optimum to lower pH-values); Oncorhynchus mykiss [Su 1992]
- 7.5-8.3 (approx. half-maximal activity at pH 7.5, maximal activity at pH 8.3, approx. 15% of maximal activity at pH 7); Solanum lycopersicum [Isaac 1982]
- 7.6-8.8 (pH 7.6: about 60% of maximal activity, pH 8.8: about 75% of maximal activity); Canis lupus familiaris [Kanai 2019a]

References:
[Bloxham 1973] Bloxham, D.P.; Lardy, H.A. Phosphofructokinase (1973), The Enzymes, 3rd Ed. (Boyer, P. D. , ed. ), 8, 239-278.
[Mahajan 1992] Mahajan, R.; Singh, R. Properties of ATP-dependent phosphofructokinase from endosperm of developing wheat (Triticum aestivum L.) grains (1992), J. Plant Biochem. Biotechnol., 1, 45-48.
[Valaitis 1992] Valaitis, A.P.; Kemp, R.G. Molecular characterization of 6-phosphofructo-1-kinase purified from Lymantria dispar (1992), Insect Biochem. Mol. Biol., 22, 481-489.
[El Hachimi 1992] El Hachimi, Z.; Tihane, H.; Boissonnet, G.; Benjouad, A.; Desmadril, M.; Yon, J.M. Comparison of muscle phosphofructokinase from euthermic and hibernating Jaculus orientalis: Purification and determination of the quaternary structure (1992), Comp. Biochem. Physiol. B, 102, 507-513.
[Fukushima 1992] Fukushima, E.; Sugiya, H. Purification and characterization of phosphofructokinase in bovine parotid gland (1992), Int. J. Biochem., 24, 1307-1314.
[Nagashima 1989] Nagashima, K.; Nakagawa, T.; Nagayama, F. Properties of phosphofructokinase from carp, eel and rainbow trout liver (1989), Nippon Suisan Gakkaishi, 55, 897-903.
[Cawood 1988a] Cawood, M.C.; Botha, F.C.; Small, J.G.C. Molecular properties of the ATP:D-fructose-6-phosphate 1-phosphotransferase isoenzymes from Cucumis sativus (1988), Plant Cell Physiol., 29, 195-199.
[Khoja 1987] Khoja, S.M.; Rizk, A.M.; Abulgasim, A.O. The purification, characterization and regulatory properties of liver phosphofructokinase in the Arabian one-humped camel (Camelus dromedarius) (1987), Comp. Biochem. Physiol. B, 87, 335-340.
[Ozawa 1985] Ozawa, K. Purification and kinetic properties of phosphofructokinase from dental pulps of rat incisors (1985), Arch. Oral Biol., 30, 577-582.
[Kelly 1985] Kelly, G.J.; Mukherjee, U.; Holtum, J.A.M.; Latzko, E. Purification, kinetics and regulatory properties of phosphofructokinase from Chlorella pyrenoidosa (1985), Plant Cell Physiol., 26, 301-307.
[Leaver 1981] Leaver, J.; Burt, J.R. Purification and properties of phosphofructokinase from cod (Gadhus morhu) muscle (1981), Comp. Biochem. Physiol. B, 69, 127-132.
[Isaac 1982] Isaac, J.E.; Rhodes, M.J.C. Purification and properties of phosphofructokinase from fruits of Lycopersicon esculentum (1982), Phytochemistry, 21, 1553-1556.
[Kruger 1988] Kruger, N.J.; Hammond, J.B.W.; Burrell, M.M. Molecular characterization of four forms of phosphofructokinase purified from potato tuber (1988), Arch. Biochem. Biophys., 267, 690-700.
[Knowles 1990] Knowles, V.L.; Greyson, M.F.; Dennis, D.T. Characterization of ATP-dependnet fructose 6-phosphate 1-phosphotransferase isozymes from leaf and endosperm tissues of Ricinus communis (1990), Plant Physiol., 92, 155-159.
[Garland 1980] Garland, W.J.; Dennis, D.T. Plastid and cytosolic phosphofructokinase from the developing endosperm of Ricinus communis. I. Separation, purification, and initial characterization of the isozymes (1980), Arch. Biochem. Biophys., 204, 302-309.
[Hausler 1989a] Hausler, R.E.; Holtum, J.A.M.; Latzko, E. Cytosolic phosphofructokinase from spinach leaves: 1. Purification and regulation by magnesium and phosphate (1989), Plant Physiol., 90, 1498-1505.
[Kombrink 1982] Kombrink, E.; Wober, G. Chloroplast phosphofructokinase in the green alga, Dunaliella marina: partial purification and kinetic and regulatory properties (1982), Arch. Biochem. Biophys., 213, 602-619.
[Botha 1990] Botha, F.C.; Turpin, D.H. Molecular, kinetic, and immunological properties of the 6-phosphofructokinase from the green alga Selenastrum minutum (1990), Plant Physiol., 93, 871-879.
[Royt 1981] Royt, P.W. Partial characterization and inactivation of membrane-bound phosphofructokinase from Tetrahymena pyriformis (1981), Biochim. Biophys. Acta, 657, 138-152.
[Nwagwu 1985] Nwagwu, M.; Grab, D.J.; Yoi, O.M.; Hirumi, H.; Watanabe, M. Phosphofructokinase of Trypanosoma brucei: purification and properties (1985), Biochem. Soc. Trans., 13, 890-891.
[Cronin 1985] Cronin, C.N.; Tipton, K.F. Purification and regulatory properties of phosphofructokinase from Trypanosoma (Trypanozoon) brucei brucei (1985), Biochem. J., 227, 113-124.
[Starling 1982] Starling, J.A.; Allen, B.L.; Kaeini, M.R.; Payne, D.M.; Blytt, H.J.; Hofer, H.W.; Harris, B.G. Phosphofructokinase from Ascaris suum. Purification and properties (1982), J. Biol. Chem., 257, 3795-3800.
[Kamemoto 1987] Kamemoto, E.S.; Iltzsch, M.H.; Lan, L.; Mansour, T.E. Phosphofructokinase from Fasciola hepatica: activation by phosphorylation and other regulatory properties distinct from the mammalian enzyme (1987), Arch. Biochem. Biophys., 258, 101-111.
[Leite 1988] Leite, A.; Neto, J.A.; Leyton, J.F.; Crivellaro, O.; El-Dorry, H.A. Phosphofructokinase from bumblebee flight muscle. Molecular and catalytic properties and role of the enzyme in regulation of the fructose 6-phosphate/fructose 1,6-bisphosphate cycle (1988), J. Biol. Chem., 263, 17527-17533.
[Ui 1982] Ui, M.; Sumi, T. Phosphofructokinase from Ehrlich ascites tumor (1982), Methods Enzymol., 90, 35-38.
[Storey 1982] Storey, K.B. Phosphofructokinase from oyster adductor muscle (1982), Methods Enzymol., 90, 39-44.
[Harris 1982] Harris, b.G.; Starling, J.A.; Hofer, H.W. Phosphofructokinase from Ascaris suum muscle (1982), Methods Enzymol., 90, 44-49.
[Hofmann 1982] Hofmann, E.; Kopperschläger, G. Phosphofructokinase from yeast (1982), Methods Enzymol., 90, 49-60.
[Kotlarz 1982] Kotlarz, D.; Buc, H. Phosphofructokinases from Escherichia coli (1982), Methods Enzymol., 90, 60-70.
[Marschke 1982] Marschke, C.K.; Bernlohr, R.W. Phosphofructokinase from Bacillus licheniformis (1982), Methods Enzymol., 90, 70-77.
[Fordyce 1982] Fordyce, A.M.; Moore, C.H.; Pritchard, G.G. Phosphofructokinase from Streptococcus lactis (1982), Methods Enzymol., 90, 77-82.
[Gottschalk 1982] Gottschalk, G.; von Hugo, H. Phosphofructokinase from Clostridium pasteurianum (1982), Methods Enzymol., 90, 82-87.
[Khoja 1983] Khoja, S.M.; Beach, N.L.; Kellett, G.L. The isolation and characterization of phosphofructokinase from the epithelial cells of rat small intestine (1983), Biochem. J., 211, 373-379.
[Su 1992] Su, Y.; Storey, K.B. Phosphofructokinase from white muscle of the rainbow trout, Oncorhynchus mykiss: purification and properties (1992), Biochim. Biophys. Acta, 1160, 301-308.
[Habison 1983] Habison, A.; Kubicek, C.P.; Röhr, M. Partial purification and regulatory properties of phosphofructokinase from Aspergillus niger (1983), Biochem. J., 209, 669-676.
[Welch 1981] Welch, P.; Scopes, R.K. Rapid purification and crystallization of yeast phosphofructokinase (1981), Anal. Biochem., 112, 154-157.
[Sapico 1969] Sapico, V.; Anderson, R.L. D-fructose 1-phosphate kinase and D-fructose 6-phosphate kinase from Aerobacter aerogenes. A comparative study of regulatory properties (1969), J. Biol. Chem., 244, 6280-6288.
[Uyeda 1975] Uyeda, K.; Kurooka, S. Phosphofructokinase from Clostridium pasteurianum (1975), Methods Enzymol., 42C, 86-91.
[Kemerer 1975] Kemerer, V.F.; Griffin, C.C.; Brand, L. Phosphofructokinase from Escherichia coli (1975), Methods Enzymol., 42C, 91-98.
[Massey 1975] Massey, T.; Deal, W.C. Phosphofructokinase from porcine liver and kidney and from other mammalian tissues (1975), Methods Enzymol., 42C, 99-110.
[Layzer 1975] Layzer, R.B. Phosphofructokinase from human erythrocytes (1975), Methods Enzymol., 42C, 110-115.
[Zheng 1992] Zheng, R.L.; Kemp, R.G. The mechanism of ATP inhibition of wild type and mutant phosphofructo-1-kinase from Escherichia coli (1992), J. Biol. Chem., 267, 23640-23645.
[Simon 1981] Simon, W.A.; Hofer, H.W. Phosphofructokinases from Lactobacteriaceae. II. Purification and properties of phosphofructokinase from Streptococcus thermophilus (1981), Biochim. Biophys. Acta, 661, 158-163.
[Baumann 1975] Baumann, L.; Baumann, P. Catabolism of D-fructose and D-ribose by Pseudomonas doudoroffii. II. Properties of 1-phosphofructokinase and 6-phosphofructokinase (1975), Arch. Microbiol., 105, 241-248.
[Su 1995b] Su, J.Y.; Storey, K.B. Fish muscle phosphofructokinase: influences of protein concentration on enzyme kinetic behavior (1995), Int. J. Biochem. Cell Biol., 27, 1277-1283.
[Durante 1995] Durante, P.; Raleigh, X.; Gomez, M.E.; Campos, G.; Ryder, E. Isozyme analysis of human normal polymorphonuclear leukocyte phosphofructokinase (1995), Biochem. Biophys. Res. Commun., 216, 898-905.
[Bar 1997] Bar, J.; Schellenberger, W.; Kopperschlager, G. Purification and characterization of phosphofructokinase from the yeast Kluyveromyces lactis (1997), Yeast, 13, 1309-1317.
[Sanchez-Martinez 1997] Sanchez-Martinez, C.; Aragon, J.J. Analysis of phosphofructokinase subunits and isozymes in ascites tumor cells and its original tissue, murine mammary gland (1997), FEBS Lett., 409, 86-90.
[Jagannatha Rao 1999] Jagannatha Rao, G.S.; Cook, P.F.; Harris, B.G. Kinetic characterization of a T-state of Ascaris suum phosphofructokinase with heterotropic negative cooperativity by ATP eliminated (1999), Arch. Biochem. Biophys., 365, 335-343.
[Hansen 2000] Hansen, T.; Schonheit, P. Purification and properties of the first-identified, archaeal, ATP-dependent 6-phosphofructokinase, an extremely thermophilic non-allosteric enzyme, from the hyperthermophile Desulfurococcus amylolyticus (2000), Arch. Microbiol., 173, 103-109.
[Ding 2001] Ding, Y.H.R.; Ronimus, R.S.; Morgan, H.W. Thermotoga maritima phosphofructokinases: expression and characterization of two unique enzymes (2001), J. Bacteriol., 183, 791-794.
[Alves 2001] Alves, A.M.; Euverink, G.J.; Santos, H.; Dijkhuizen, L. Different physiological roles of ATP- and PP(i)-dependent phosphofructokinase isoenzymes in the methylotrophic actinomycete Amycolatopsis methanolica (2001), J. Bacteriol., 183, 7231-7240.
[Hansen 2001] Hansen, T.; Schonheit, P. Sequence, expression, and characterization of the first archaeal ATP-dependent 6-phosphofructokinase, a non-allosteric enzyme related to the phosphofructokinase-B sugar kinase family, from the hyperthermophilic crenarchaeote Aeropyrum pernix (2001), Arch. Microbiol., 177, 62-69.
[Kirchberger 2002] Kirchberger, J.; Bar, J.; Schellenberger, W.; Dihazi, H.; Kopperschlager, G. 6-phosphofructokinase from Pichia pastoris: purification, kinetic and molecular characterization of the enzyme (2002), Yeast, 19, 933-947.
[Hansen 2002] Hansen, T.; Musfeldt, M.; Schonheit, P. ATP-dependent 6-phosphofructokinase from the hyperthermophilic bacterium Thermotoga maritima: characterization of an extremely thermophilic, allosterically regulated enzyme (2002), Arch. Microbiol., 177, 401-409.
[Keillor 2003] Keillor, J.W.; Lherbet, C.; Castonguay, R.; Lapierre, D.; Martinez-Oyanedel, J.; Fothergill-Gilmore, L.A.; Walkinshaw, M.D. Expression, purification, crystallization and preliminary crystallographic analysis of Trypanosoma brucei phosphofructokinase (2003), Acta Crystallogr. Sect. D, 59, 532-534.
[Turner 2003] Turner, W.L.; Plaxton, W.C. Purification and characterization of pyrophosphate- and ATP-dependent phosphofructokinases from banana fruit (2003), Planta, 217, 113-121.
[Zheng 1995] Zheng, R.L.; Kemp, R.G. Phosphofructo-1-kinase: role of charge neutralization in the active site (1995), Biochem. Biophys. Res. Commun., 214, 765-770.
[Reuter 2000] Reuter, R.; Naumann, M.; Bar, J.; Haferburg, D.; Kopperschlager, G. Purification, molecular and kinetic characterization of phosphofructokinase-1 from the yeast Schizosaccharomyces pombe: evidence for an unusual subunit composition (2000), Yeast, 16, 1273-1285.
[Mediavilla 2007] Mediavilla, D.; Meton, I.; Baanante, I.V. Purification and kinetic properties of 6-phosphofructo-1-kinase from gilthead sea bream muscle (2007), Biochim. Biophys. Acta, 1770, 706-715.
[Winkler 2007] Winkler, C.; Delvos, B.; Martin, W.; Henze, K. Purification, microsequencing and cloning of spinach ATP-dependent phosphofructokinase link sequence and function for the plant enzyme (2007), FEBS J., 274, 429-438.
[Mustroph 2007] Mustroph, A.; Sonnewald, U.; Biemelt, S. Characterisation of the ATP-dependent phosphofructokinase gene family from Arabidopsis thaliana (2007), FEBS Lett., 581, 2401-2410.
[Kamp 2007] Kamp, G.; Schmidt, H.; Stypa, H.; Feiden, S.; Mahling, C.; Wegener, G. Regulatory properties of 6-phosphofructokinase and control of glycolysis in boar spermatozoa (2007), Reproduction, 133, 29-40.
[Nakamura 2010] Nakamura, N.; Mori, C.; Eddy, E.M. Molecular complex of three testis-specific isozymes associated with the mouse sperm fibrous sheath: Hexokinase 1 (HK1S), phosphofructokinase M (PFKMS), and glutathione-S-transferase, mu class, 5 (GSTM5) (2010), Biol. Reprod., 82, 504-515.
[Mediavilla 2008] Mediavilla, D.; Meton, I.; Baanante, I.V. Purification and kinetic characterization of 6-phosphofructo-1-kinase from the liver of gilthead sea bream (Sparus aurata) (2008), J. Biochem., 144, 235-244.
[Capuder 2009] Capuder, M.; Solar, T.; Bencina, M.; Legisa, M. Highly active, citrate inhibition resistant form of Aspergillus niger 6-phosphofructo-1-kinase encoded by a modified pfkA gene (2009), J. Biotechnol., 144, 51-57.
[Ronimus 2001] Ronimus, R.S.; Kawarabayasi, Y.; Kikuchi, H.; Morgan, H.W. Cloning, expression and characterisation of a Family B ATP-dependent phosphofructokinase activity from the hyperthermophilic crenarachaeon Aeropyrum pernix (2001), FEMS Microbiol. Lett., 202, 85-90.
[Yu 1994] Yu, J.P.; Ladapo, J.; Whitman, W.B. Pathway of glycogen metabolism in Methanococcus maripaludis (1994), J. Bacteriol., 176, 325-332.
[Pickl 2014] Pickl, A.; Johnsen, U.; Archer, R.; Schönheit, P. Identification and characterization of 2-keto-3-deoxygluconate kinase and 2-keto-3-deoxygalactonate kinase in the haloarchaeon Haloferax volcanii (2014), FEMS Microbiol. Lett., 361, 76-83.
[Zheng 2017] Zheng, L.; Liu, M.; Sun, J.; Wu, B.; He, B. Sodium ions activated phosphofructokinase leading to enhanced D-lactic acid production by Sporolactobacillus inulinus using sodium hydroxide as a neutralizing agent (2017), Appl. Microbiol. Biotechnol., 101, 3677-3687 .
[Whitaker 2016] Whitaker, A.; Reinhart, G. The effect of introducing small cavities on the allosteric inhibition of phosphofructokinase from Bacillus stearothermophilus (2016), Arch. Biochem. Biophys., 607, 1-6 .
[Tian 2018] Tian, T.; Wang, C.; Wu, M.; Zhang, X.; Zang, J. Structural insights into the regulation of Staphylococcus aureus phosphofructokinase by tetramer-dimer conversion (2018), Biochemistry, 57, 4252-4262 .
[Kanai 2019a] Kanai, S.; Shimada, T.; Narita, T.; Okabayashi, K. Regulation of canine skeletal muscle phosphofructokinase-1 by adenine nucleotides (2019), Int. J. Appl. Res. Vet. Med., 17, 10-16 .
[Shakir 2020] Shakir, N.; Bibi, T.; Aslam, M.; Rashid, N. Biochemical characterization of a highly active ADP-dependent phosphofructokinase from Thermococcus kodakarensis (2020), J. Biosci. Bioeng., 129, 6-15 .
[Webb 2017] Webb, B.A.; Dosey, A.M.; Wittmann, T.; Kollman, J.M.; Barber, D.L. The glycolytic enzyme phosphofructokinase-1 assembles into filaments (2017), J. Cell Biol., 216, 2305-2313 .
[Kanai 2019c] Kanai, S.; Shimada, T.; Narita, T.; Okabayashi, K. Phosphofructokinase-1 subunit composition and activity in the skeletal muscle, liver, and brain of dogs (2019), J. Vet. Med. Sci., 81, 712-716 .